Organism: Homo sapiens

Regulation collected from pathway and interaction resources:
Binding partners, no direction known: GMCL1 [HINT, HuRI; PMID 33961781]

Intercellular roles and location: intracellular, transmembrane

Target: GAGE1
Identifier: P0DTW1
Protein name: G antigen 1